An enzyme

## Reaction
* [phosphatase 2A protein]-leucine methyl ester + H2O = [phosphatase 2A protein]-leucine + methanol

## Substrates
* [phosphatase 2A protein]-leucine methyl ester; H2O

## Products
* [phosphatase 2A protein]-leucine; methanol

The enzyme described above: protein phosphatase methylesterase-1
EC 3.1.1.89
Class: Hydrolases > Acting on ester bonds > Carboxylic-ester hydrolases
Systematic name: [phosphatase 2A protein]-leucine ester acylhydrolase
Also called: PME-1; PPME1

## Comment
* A key regulator of protein phosphatase 2A. The methyl ester is formed by EC 2.1.1.233 (leucine carboxy methyltransferase-1). Occurs mainly in the nucleus.

## Orthologs
* protein phosphatase methylesterase 1 (PPME1, K13617): human PPME1; budding yeast PPE1; Arabidopsis AT4G10050

## History
* EC 3.1.1.89 created 2011

## References
* Ogris E et al. A protein phosphatase methylesterase (PME-1) is one of several novel proteins stably associating with two inactive mutants of protein phosphatase 2A. J Biol Chem 274:14382-91 (1999) PMID:10318862
* Xing Y et al. Structural mechanism of demethylation and inactivation of protein phosphatase 2A. Cell 133:154-63 (2008) PMID:18394995
